Organism: Rattus norvegicus
Source: PhosphoSitePlus regulatory sites

Modified sites with a known effect (1):
- S119 phosphorylation: LQQPRRLsTSSLSST | function: molecular association, regulation | process: neural plasticity; cytoskeletal reorganization | protein binding: EB3 (disrupted) | PMID 30466786

Protein: Itpka (inositol-trisphosphate 3-kinase A)
Protein type: Carbohydrate Metabolism - inositol phosphate; EC 2.7.1.127; Kinase, lipid; Motility/polarity/chemotaxis
UniProt: P17105
